# glycogen phosphorylase-limit dextrin α-1,6-glucohydrolase (Glycogen debranching enzyme, glgX, UniProt P15067)

Organism: Escherichia coli K-12
EC: 3.2.1.-

## Function
Involved in catalytic activity. Hydrolyzes the alpha-1,6-glucosidic linkages in glycogen which has first been partially depolymerized by phosphorylase. Shows only very little activity with native glycogen.

## Reactions catalysed
Dextrin + Water => debranched limit dextrin + Maltotetraose